# CD52 signalling
Organism: Mus musculus
Source: CellChatDB v2

Ligand -> receptor pairs (+ joins subunits):
Cd52 -> Siglecg (cell-cell contact; PMID 23685786)

Ligand-side genes: Cd52 (CAMPATH-1 antigen)
Receptor genes: Siglecg (Sialic acid-binding Ig-like lectin 10)